Mef2d (MGI:MGI:99533)
GO-CAM causal activity model. Organism: Mus musculus.

Annotated activities:
- Mef2d has DNA binding [PMID 15491989]
- Mef2d has DNA-binding transcription factor activity [PMID 12130539]
- Mef2d has histone deacetylase binding; input Hdac3 [PMID 17158926]
- Mef2d acts causally upstream of or within positive regulation of DNA-templated transcription [PMID 9738004]
- Mef2d acts causally upstream of or within endochondral ossification (occurs in sternum) [PMID 17336904]
- Mef2d acts causally upstream of or within positive regulation of transcription by RNA polymerase II [PMID 8900141]
- Mef2d acts causally upstream of or within osteoblast differentiation (occurs in sternum; results in acquisition of features of hypertrophic chondrocyte) [PMID 17336904]
- Mef2d acts causally upstream of or within positive regulation of transcription by RNA polymerase II (input Mir133a-1) [PMID 18093911]
- Mef2d acts causally upstream of or within regulation of DNA-templated transcription [PMID 12130539]
- Mef2d acts causally upstream of or within skeletal muscle cell differentiation [PMID 22147266]
- Mef2d acts causally upstream of or within positive regulation of transcription by RNA polymerase II (input Mir1a-2) [PMID 18093911]
- Mef2d acts causally upstream of or within chondrocyte differentiation (occurs in sternum; results in acquisition of features of hypertrophic chondrocyte) [PMID 17336904]
- Mef2d has protein binding; input Irf8 [PMID 25331958]
Other statements:
- Mef2d (located in cytoplasm) [PMID 17158926]
- Mef2d (located in nucleus) [PMID 12130539]